Adrb2 homodimer complex
Rattus norvegicus, CORUM

Purification: far western blotting
Reference: PMID 15592462

Subunits (1):
- Adrb2 (adrenoceptor beta 2): Beta-2 adrenergic receptor
